Pathway figure: Leukocyte-intrinsic Hippo pathway functions
Paper: The Hippo Pathway: Immunity and Cancer. Zaid Taha, et al. Cancers (Basel). 2018 Apr;10(4):94. PMC5923349, F4
Text mining of the figure suggests these Homo sapiens genes: RHOA, MST1, RAB13, LPL, SAV1, LATS1, FOXP3, CCR7, CD4, BCR, CD19, APCS

Caption: Overview of leukocyte-intrinsic Hippo pathway functions. Hippo pathway components are involved in regulating leukocyte activity, namely T lymphocytes. MST1 is also involved in both canonical and non-canonical signaling involved in T lymphocyte proliferation and survival. (1) MST1 plays a crucial role in regulating the cytoarchitecture of T lymphocytes to facilitate polarization, formation of the leading edge, adhesion and migration. This function is thought to be dependent upon the regulation of the integrin leukocyte function-associated antigen-1 (LFA-1). Direct and indirect interactions between MST1 and other proteins, including endosomal adaptor protein Rab13, cytoskeletal regulatory protein Kindlin-3, a number of RhoA GTPases (RAP-RAPL complex, Rac1), L-plastin (LPL) and myosin IIa all lead to proper LFA-1 activation, spatiotemporal distribution and appropriate low/high affinity partitioning on T lymphocyte membrane. These interactions allow for T lymphocyte migration, survival and adhesion, as well as enable correct thymic egress and secondary lymphoid organ infiltration. (2) MST1/2 signaling is also involved in CD4+ T lymphocyte Th17 differentiation, through interactions with FOXO1/3 and upregulation of FoxP3 transcriptional activity. (3) Hippo signaling is also involved in regulating clonal expansion of CD8+ T lymphocytes vs. terminal differentiation, through transcriptional regulation of Blimp1. (4) Hippo signaling through LATS1 or MST/FOXO interactions is implicated in apoptotic control, homeostatic maintenance of T lymphocytes and control of oxidative stress. Solid lines represent direct interactions. Dotted lines represent mechanisms that are indirect or that have not been fully delineated.
